MNXR113273: acetyl-CoA:dTDP-3-amino-3,6-dideoxy-alpha-D-galactopyranose 3-N-acetyltransferase

Reaction: acetyl-CoA + dTDP-3-amino-3,6-dideoxy-alpha-D-galactopyranose = H(+) + dTDP-3-acetamido-3,6-dideoxy-alpha-D-galactopyranose + CoA
Mass and charge balanced.
Compounds:
- acetyl-CoA (MNXM1104266; chebi:57288), C23H34N7O17P3S, charge -4, SMILES CC(=O)SCCNC(=O)CCNC(=O)[C@H](O)C(C)(C)COP(=O)([O-])OP(=O)([O-])OC[C@H]1O[C@@H](N2C=NC3=C2N=CN=C3N)[C@H](O)[C@@H]1OP(=O)([O-])[O-]
- dTDP-3-amino-3,6-dideoxy-alpha-D-galactopyranose (MNXM2117; chebi:63305), C16H26N3O14P2, charge -1, SMILES CC1=CN([C@H]2C[C@H](O)[C@@H](COP(=O)([O-])OP(=O)([O-])O[C@H]3O[C@H](C)[C@H](O)[C@H]([NH3+])[C@H]3O)O2)C(=O)NC1=O
- H(+) (MNXM1; mnx:PROTON), H, charge 1, SMILES [H+]
- dTDP-3-acetamido-3,6-dideoxy-alpha-D-galactopyranose (MNXM5142; chebi:63676), C18H27N3O15P2, charge -2, SMILES CC(=O)N[C@H]1[C@@H](O)[C@@H](C)O[C@H](OP(=O)([O-])OP(=O)([O-])OC[C@H]2O[C@@H](N3C=C(C)C(=O)NC3=O)C[C@@H]2O)[C@@H]1O
- CoA (MNXM727276; chebi:57287), C21H32N7O16P3S, charge -4, SMILES CC(C)(COP(=O)([O-])OP(=O)([O-])OC[C@H]1O[C@@H](N2C=NC3=C2N=CN=C3N)[C@H](O)[C@@H]1OP(=O)([O-])[O-])[C@@H](O)C(=O)NCCC(=O)NCCS
EC numbers: 2.3.1.197 (dTDP-3-amino-3,6-dideoxy-alpha-D-galactopyranose 3-N-acetyltransferase)

The same reaction in each source database:
- KEGG R09873 (acetyl-CoA:dTDP-3-amino-3,6-dideoxy-alpha-D-galactopyranose 3-N-acetyltransferase): Acetyl-CoA + dTDP-3-amino-3,6-dideoxy-alpha-D-galactopyranose <=> CoA + dTDP-3-acetamido-3,6-dideoxy-alpha-D-galactopyranose
- MetaCyc RXN-12806 (bifunctional ketoisomerase / Nacetyltransferase): acetyl-CoA + dTDP-3-amino-3,6-dideoxy-alpha-D-galactopyranose => coenzyme A + dTDP-3-acetamido-3-deoxy-alpha-D-fucose + H+
- Rhea 32095: dTDP-3-amino-3,6-dideoxy-alpha-D-galactopyranose + acetyl-CoA = dTDP-3-acetamido-3,6-dideoxy-alpha-D-galactopyranose + CoA + H(+)
- ModelSEED rxn16713 (acetyl-CoA:dTDP-3-amino-3,6-dideoxy-alpha-D-galactopyranose 3-N-acetyltransferase; R09873; bifunctional ketoisomerase / Nacetyltransferase; dTDP-3-amino-3,6-dideoxy-alpha-D-galactopyranose 3-N-acetyltransferase): Acetyl-CoA + dTDP-3-amino-3,6-dideoxy-alpha-D-galactopyranose = CoA + H+ + dTDP-3-acetamido-3,6-dideoxy-alpha-D-galactopyranose
